Reaction: L-dehydroascorbic acid (MNXM1108062) + 11-hydroxy-D4-neuroprostane (MNXM165515) + H2O (WATER) = 11-hydroperoxy-H4-neuroprostane (MNXM163637) + H(+) (MNXM1) + L-ascorbate (MNXM727871)
Mass and charge balanced.

The same reaction in each source database:
- BiGG: H2O H2O + Dehydroascorbate + 11-hydroxy-D4-neuroprostane = L-Ascorbate + 11-hydroperoxy-H4-neuroprostane

Names: RE2869

Source identifiers: BiGG RE2869C
MetaNetX MNXR138771
